Text mining of the figure suggests these Homo sapiens genes: HRAS, MAP2K1, RAF1, MAPK1
Text mining of the figure suggests these Mus musculus genes: Hras, Map2k1, Raf1, Mapk1

Caption: Network of miRNA‐gene interactions between the microRNA targets. Green dots represent microRNAs, and pink dots represent their predicted gene targets. Among the target genes, those that are also part of the enriched pathways are specifically highlighted. The network layout was generated using the ForceAtlas2 algorithm in Gephi. (A) Network of downregulated miRNAs. (B) Network of upregulated miRNAs
Paper: Common miRNAs, Genes, and Regulatory Pathways in Alzheimer's Disease and Type 2 Diabetes Mellitus: An Integrative Analysis of Systematic Reviews, Bioinformatics and Data Mining. Lívia Cristina Ribeiro Teixeira, et al. J Neurochem. 2025 Aug 18;169(8). PMC12359298, F3
Pathway figure: Network of miRNA‐gene interactions between the microRNA targets
